MMP8: innate immunity interactions
Curated in InnateDB. Organism: Homo sapiens.

Cleavage reaction involving CXCL5 and MMP8 (protein cleavage; MMP8 as enzyme, CXCL5 as enzyme target). protease assay, PMID 17375198
Cleavage reaction involving IL8 and MMP8 (protein cleavage; MMP8 as enzyme, IL8 as enzyme target). protease assay, PMID 17375198
Cleavage reaction involving MMP8 and Cxcl5 (protein cleavage; MMP8 as enzyme, Cxcl5 as enzyme target). protease assay, PMID 17375198